Pathway figure: Effect of TRPV1 channels on the protection of ECs and the formation of macrophage-derived foam cells
Paper: The role of TRPV1 channels in atherosclerosis. Chenyang Zhang, et al. Channels (Austin). 2020;14(1):141-150. PMC7153790, Figure 3
Candidate Homo sapiens genes, from OCR of the figure and alias matching: TRPV1, PIK3CA, PIK3CG, PIK3R3, PIK3R4, PIK3CB, PIK3CD, PIK3R5, PIK3R6, AKT2, AKT3, AKT1, PRKACG, PRKAR1A, PRKAR2A, PRKAR2B, PRKACA, PRKACB, PRKAR1B, NFKB1, NFKB2, REL, RELA, RELB, NFKBIA, KRIT1, UCP2, PRKAG2, PRKAA1, PRKAA2, PRKAB1, PRKAB2, PRKAG1, PRKAG3

Caption: Effect of TRPV1 channels on the protection of ECs and the formation of macrophage-derived foam cells. Activation of TRPV1 channels in endothelial cells can increase intracellular Ca2+ levels and promote PKA, CaMKII and AMPK activation. PKA and AMPK can promote eNOS phosphorylation and increase the level of NO, which can promote vasodilation and angiogenesis. Activation of PKA can upregulate uncoupling protein 2 (UCP2) expression, reduce ROS production, increase resistance to oxidative stress, and reduce endotheliocyte damage, foam cell formation and atherosclerosis. In addition, activation of TRPV1 channels can activate the Ca2+-dependent phosphatidylinositol 3 kinase (PI3K)/Akt pathway to inhibit the activation of NF-B, which can inhibit cytokines, chemokines, adhesion factors and monocyte adhesion to inhibit the inflammatory response of ECs.
